# EPGN signalling
Organism: Mus musculus
Source: CellChatDB v2

Ligand -> receptor pairs (+ joins subunits):
- Epgn -> Egfr (cell-cell contact; PMID 27298358)

Ligand-side genes: Epgn (Epigen)
Receptor genes: Egfr (Epidermal growth factor receptor)